TAF7: pathway-derived functional interactions
Reactome functional interaction network. Organism: Homo sapiens.

- TAF7 acts on [catalysis] TP53.
- TAF7 acts on [expression control, same complex] TAF12.
- TAF7 acts on [expression control] CBX5, CCN1, CCND1, CXCR3, DNAJB4, EGR1, FOS, H1-2, H1-3, H1-4, H1-5, H2AC4, H2BC11, H3-3A, H3C1, H4C1, HEY1, HNRNPA2B1, ID1, IER2, LARP7, MYOG, PMF1, POU2F3, PRAME, PTMA, TCF12, ZIM2.
- TAF7 is acted on by [catalysis, same complex, shared input] CCNH, CDK7, ERCC2, ERCC3, GTF2F1, GTF2F2, GTF2H1, GTF2H2, GTF2H3, GTF2H4, GTF2H5, MNAT1, POLR2A, POLR2B, POLR2C, POLR2D, POLR2E, POLR2F, POLR2G, POLR2H, POLR2I, POLR2J, POLR2K, POLR2L.
- TAF7 is acted on by [expression control] SETDB1, SP1, SPI1, TFAP2A.
- TAF7 is functionally linked, without direction, to [same complex, shared input] GTF2A1, GTF2A2, GTF2B, GTF2E1, GTF2E2.
- TAF7 is functionally linked, without direction, to [same complex] TAF1, TAF10, TAF11, TAF13, TAF15, TAF1L, TAF2, TAF3, TAF4, TAF4B, TAF5, TAF6, TAF9, TAF9B, TBP.